A compound

[Properties]
- Formula: C3H6N2O
- Exact mass: 86.0480
- Mol weight: 86.09

Name of this compound: N-Nitrosomethylvinylamine
KEGG compound C19282

[Cross-references]
- CAS: 4549-40-0
- PubChem: 124489954
- ChEBI: 82361
